EC 3.4.22.51: cruzipain (BRENDA) (part 2 of 5)
Reaction: broad endopeptidase specificity similar to that of cathepsin L

Substrates and products (continued):
- N-carbobenzoxy-VVR-4-nitroanilide + H2O -> N-carbobenzoxy-VVR + 4-nitroaniline; Trypanosoma cruzi [Cazzulo 1996, Cazzulo 1997]
- N-tert-butoxycarbonyl-O-benzyl-Ser-Gly-Arg-p-nitroanilide + H2O -> ? (39% of the activity with benzyloxycarbonyl-Arg-Arg-methoxy-beta-naphthylamide); Trypanosoma cruzi [Duschak 2003]
- N-tert-butoxycarbonyl-Val-Leu-Gly-Arg-p-nitroanilide + H2O -> ? (24% of the activity with benzyloxycarbonyl-Arg-Arg-methoxy-beta-naphthylamide); Trypanosoma cruzi [Duschak 2003]
- o-aminobenzoyl-ALRFSKQ-N-(2,4-dinitrophenyl)-ethylenediamine + H2O -> ?; Trypanosoma cruzi [dos Reis 2006]
- o-aminobenzoyl-HLRFSKQ-N-(2,4-dinitrophenyl)-ethylenediamine + H2O -> ?; Trypanosoma cruzi [dos Reis 2006]
- o-aminobenzoyl-KARFSKQ-N-(2,4-dinitrophenyl)-ethylenediamine + H2O -> ?; Trypanosoma cruzi [dos Reis 2006]
- o-aminobenzoyl-KFRFSKQ-N-(2,4-dinitrophenyl)-ethylenediamine + H2O -> ?; Trypanosoma cruzi [dos Reis 2006]
- o-aminobenzoyl-KLFFSKQ-N-(2,4-dinitrophenyl)-ethylenediamine + H2O -> o-aminobenzoyl-KLF + FSKQ-N-(2,4-dinitrophenyl)-ethylenediamine; Trypanosoma cruzi [dos Reis 2006]
- o-aminobenzoyl-KLGFSKQ-N-(2,4-dinitrophenyl)-ethylenediamine + H2O -> o-aminobenzoyl-KLG + FSKQ-N-(2,4-dinitrophenyl)-ethylenediamine; Trypanosoma cruzi [dos Reis 2006]
- o-aminobenzoyl-KLKFSKQ-N-(2,4-dinitrophenyl)-ethylenediamine + H2O -> o-aminobenzoyl-KLK + FSKQ-N-(2,4-dinitrophenyl)-ethylenediamine; Trypanosoma cruzi [dos Reis 2006]
- o-aminobenzoyl-KLRFAKQ-N-(2,4-dinitrophenyl)-ethylenediamine + H2O -> o-aminobenzoyl-KLR + FAKQ-N-(2,4-dinitrophenyl)-ethylenediamine; Trypanosoma cruzi [dos Reis 2006]
- o-aminobenzoyl-KLRFFKQ-N-(2,4-dinitrophenyl)-ethylenediamine + H2O -> o-aminobenzoyl-KLR + FFKQ-N-(2,4-dinitrophenyl)-ethylenediamine; Trypanosoma cruzi [dos Reis 2006]
- o-aminobenzoyl-KLRFPKQ-N-(2,4-dinitrophenyl)-ethylenediamine + H2O -> o-aminobenzoyl-KLR + FPKQ-N-(2,4-dinitrophenyl)-ethylenediamine; Trypanosoma cruzi [dos Reis 2006]
- o-aminobenzoyl-KLRFSFQ-N-(2,4-dinitrophenyl)-ethylenediamine + H2O -> o-aminobenzoyl-KLR + FSFQ-N-(2,4-dinitrophenyl)-ethylenediamine (no hydrolysis is detected); Trypanosoma cruzi [dos Reis 2006]
- o-aminobenzoyl-KLRFSKQ-N-(2,4-dinitrophenyl)-ethylenediamine + H2O -> o-aminobenzoyl-KLR + FSKQ-N-(2,4-dinitrophenyl)-ethylenediamine; Trypanosoma cruzi [dos Reis 2006]
- o-aminobenzoyl-KLRFSPQ-N-(2,4-dinitrophenyl)-ethylenediamine + H2O -> o-aminobenzoyl-KLR + FSPQ-N-(2,4-dinitrophenyl)-ethylenediamine; Trypanosoma cruzi [dos Reis 2006]
- o-aminobenzoyl-KLRFSRQ-N-(2,4-dinitrophenyl)-ethylenediamine + H2O -> o-aminobenzoyl-KLR + FSRQ-N-(2,4-dinitrophenyl)-ethylenediamine; Trypanosoma cruzi [dos Reis 2006]
- o-aminobenzoyl-KLRLSKQ-N-(2,4-dinitrophenyl)-ethylenediamine + H2O -> o-aminobenzoyl-KLR + LSKQ-N-(2,4-dinitrophenyl)-ethylenediamine; Trypanosoma cruzi [dos Reis 2006]
- o-aminobenzoyl-KLRRSKQ-N-(2,4-dinitrophenyl)-ethylenediamine + H2O -> o-aminobenzoyl-KLR + RSKQ-N-(2,4-dinitrophenyl)-ethylenediamine; Trypanosoma cruzi [dos Reis 2006]
- o-aminobenzoyl-KPRFSKQ-N-(2,4-dinitrophenyl)-ethylenediamine + H2O -> ?; Trypanosoma cruzi [dos Reis 2006]
- o-aminobenzoyl-KRRFSKQ-N-(2,4-dinitrophenyl)-ethylenediamine + H2O -> ?; Trypanosoma cruzi [dos Reis 2006]
- o-aminobenzoyl-LLRFSKQ-N-(2,4-dinitrophenyl)-ethylenediamine + H2O -> ?; Trypanosoma cruzi [dos Reis 2006]
- peptidyl-4-nitroanilide + H2O -> ? (derivatives of); Trypanosoma cruzi [Alvarez 2002, Cazzulo 1990]
- peptidyl-beta-naphthylamide + H2O -> ? (derivatives of); Trypanosoma cruzi [Alvarez 2002, Cazzulo 1990, Cazzulo 1997]
- peptidyl-methylcoumarin amide + H2O -> ? (and derivatives, enzyme shows preference for benzyl-Cys or Arg at the P1 position and a hydrophobic non-aromatic residue at position P2); Trypanosoma cruzi [Del Nery 1997]
- Phe-Arg-AMC -> ?; Trypanosoma cruzi [Chen 2008]
- tosyl-Gly-Pro-Arg-p-nitroanilide + H2O -> tosyl-Gly-Pro-Arg + p-nitroaniline (25% of the activity with benzyloxycarbonyl-Arg-Arg-methoxy-beta-naphthylamide); Trypanosoma cruzi [Duschak 2003]
- Z-Phe-Arg-7-amido-4-methylcoumarin + H2O -> ?; Trypanosoma brucei rhodesiense [Chen 2008]
- Z-Phe-Arg-7-amido-4-methylcoumarin + H2O -> ? (5 microM, pH 6.5, 28°C); Trypanosoma cruzi [dos Reis 2008]
- Z-Phe-Arg-7-amido-4-methylcoumarin + H2O -> Z-Phe-Arg + 7-amino-4-methylcoumarin; Trypanosoma cruzi [Reis 2007, Merlino 2012]

Metals and ions:
- NaCl (Km increases up to 400 mM, then decreases and remains constant at 50-60% up to 1 M, kcat maximum at 300 mM); Trypanosoma cruzi [Judice 2001]

Activators (+):
- 2-mercaptoethanol (activates); Trypanosoma congolense [Lalmanach 2002]
- dithiothreitol (activates); Trypanosoma congolense [Lalmanach 2002]
- guanidine hydrochloride (activates at low concentrations but inhibits above 2 M); Trypanosoma cruzi [Cazzulo 1990]
- heparan sulfate (6-fold increased catalytic efficiency); Trypanosoma cruzi [Scharfstein 2008]
- KSCN (activates at low concentrations but inhibits above 1 M); Trypanosoma cruzi [Cazzulo 1990]
- L-cysteine (activates); Trypanosoma congolense [Lalmanach 2002]
- Urea (activation at 2 M); Trypanosoma cruzi [Cazzulo 1997]
- Urea (maximal at 2 M with natural substrates, no activation with synthetic substrates); Trypanosoma cruzi [Cazzulo 1990]

Inhibitors (-):
- 0.01% (v/v) of Triton X-100 does not interfere with enzyme activity; Trypanosoma cruzi [Merlino 2012]
- AM1 semi-empirical molecular modeling studies analysing cruzain inhibitory activity, overview; Trypanosoma cruzi [Trossini 2010a]
- apolar substituents or halogen atom substitution at the aryl position improved cruzain inhibition and antiparasitic activity in comparison to unsubstituted thiosemicarbazone; Trypanosoma cruzi [Espindola 2015]
- in general immunoglobulin G fractions isolated from rabbits immunised with rabbit apha2-macroglobulin-recombinant catalytic domain of congopain-complexes are the most inhibitory towards the proteolytic activity of congopain. Antibodies produced by rabbits immunised with recombinant catalytic domain of congopain in Freund's adjuvant are generally found to weakly inhibit congopain with a maximum of 40%; Trypanosoma congolense [Huson 2009]
- not inhibited by CA-074-OMe; Trypanosoma cruzi [Uehara 2012]
- pro-region of the trypanosomal enzyme inhibits the enzyme function, cystatins and kininogens are inhibitors, overview: inhibitors; Trypanosoma congolense [Lalmanach 2002]
- synthesis and inhibitory effects against cruzipaon of a series of thirty-three chalcone and seven hydrazide derivatives, overview; Trypanosoma cruzi [Borchhardt 2010]
- synthesis of 2-hydrazolyl-4-thiazolidinones based on multicomponent reactions and biological evaluation against Trypanosoma cruzi, inhibitory potencies and cytotoxic effects, molecular modeling and QSAR studies, overview. No inhibition by (RS)-2-(2-(2-bromobenzylidene)hydrazono)-3-methyl-4-oxo-5-thiazolidine-N-methylacetamide and (Z)-((2-(4-fluorobenzylidene)hydrazono)-3-methyl-5-methoxycarbonylmethylene)thiazolidin-4-one at 0.1 mM; Trypanosoma cruzi [Pizzo 2011]
- the AS2 site as a target for the design of cruzain inhibitors is limited; Trypanosoma cruzi [Fabian 2019]
- (1E)-1-(3,4-dichlorophenyl)-2-phenylethan-1-one thiosemicarbazone (IC50: 80 nM); Trypanosoma cruzi [Fujii 2005]
- (1E)-1-(3,4-dichlorophenyl)-3-phenylpropan-1-one thiosemicarbazone (IC50: 40 nM); Trypanosoma cruzi [Fujii 2005]
- (1E)-1-(3,4-dichlorophenyl)pentan-1-one thiosemicarbazone (IC50: 19 nM); Trypanosoma cruzi [Fujii 2005]
- (1E)-1-(3,4-dichlorophenyl)propan-1-one thiosemicarbazone (IC50: 30 nM); Trypanosoma cruzi [Fujii 2005]
- (1E)-1-(3-bromophenyl)propan-1-one thiosemicarbazone (IC50: 310 nM); Trypanosoma cruzi [Fujii 2005]
- (1E,2E)-1-(3,4-dichlorophenyl)-3-phenylprop-2-en-1-one thiosemicarbazone (IC50: 30 nM); Trypanosoma cruzi [Fujii 2005]
- (1Z)-1-(3,4-dichlorophenyl)-2-phenoxyethan-1-one thiosemicarbazone (IC50: 30 nM); Trypanosoma cruzi [Fujii 2005]
- (2(1H)-pyridinethionato-kappaS2)[2,6-bis[(mercapto-KappaS)methyl]pyridine-kappaN1] oxorhenium(V); Trypanosoma cruzi [Fricker 2008]
- (2E)-1,3-bis(2,4,5-trimethoxyphenyl)prop-2-en-1-one; Trypanosoma cruzi [Borchhardt 2010]
- (2E)-1,3-di(naphthalen-2-yl)prop-2-en-1-one; Trypanosoma cruzi [Borchhardt 2010]
- (2E)-1-(1,3-benzodioxol-5-yl)-3-(1-naphthyl)-2-propen-1-one; Trypanosoma cruzi [Borchhardt 2010]
- (2E)-1-(1,3-benzodioxol-5-yl)-3-(2,6-dichlorophenyl)-2-propen-1-one; Trypanosoma cruzi [Borchhardt 2010]
- (2E)-1-(1,3-benzodioxol-5-yl)-3-(2-chlorophenyl)-2-propen-1-one; Trypanosoma cruzi [Borchhardt 2010]
- (2E)-1-(1,3-benzodioxol-5-yl)-3-(3-methoxy-4-phenoxyphenyl)prop-2-en-1-one; Trypanosoma cruzi [Borchhardt 2010]
- (2E)-1-(1,3-benzodioxol-5-yl)-3-(4-buthoxyphenyl)-2-propen-1-one; Trypanosoma cruzi [Borchhardt 2010]
- (2E)-1-(1,3-benzodioxol-5-yl)-3-(5-methylfuran-2-yl)-2-propen-1-one; Trypanosoma cruzi [Borchhardt 2010]
- (2E)-1-(1,3-benzodioxol-5-yl)-3-(thiophen-2-yl)-2-propen-1-one; Trypanosoma cruzi [Borchhardt 2010]
- (2E)-1-(2',4',5'-trimethoxyphenyl)-3-(1-naphthyl)-2-propen-1-one; Trypanosoma cruzi [Borchhardt 2010]
- (2E)-1-(2',4',5'-trimethoxyphenyl)-3-(thiophen-2-yl)-2-propen-1-one; Trypanosoma cruzi [Borchhardt 2010]
- (2E)-1-(2'-hydroxy,3'-bromo,4',6'-dimethoxyphenyl)-3-(1-naphthyl)-2-propen-1-one; Trypanosoma cruzi [Borchhardt 2010]
- (2E)-1-(2'-hydroxy-3'-bromo-4',6'-dimethoxyphenyl)-3-(4-buthoxyphenyl)-2-propen-1- one; Trypanosoma cruzi [Borchhardt 2010]
- (2E)-1-(2,4-dimethoxyphenyl)-3-(2,4,5-trimethoxyphenyl)prop-2-en-1-one; Trypanosoma cruzi [Borchhardt 2010]
- (2E)-1-(2-naphthyl)-3-(2,6-dimethoxyphenyl)-2-propen-1-one; Trypanosoma cruzi [Borchhardt 2010]
- (2E)-1-(2-naphthyl)-3-(5-methylfuran-2-yl)-2-propen-1-one; Trypanosoma cruzi [Borchhardt 2010]
- (2E)-1-(3-bromo-2-hydroxy-4,6-dimethoxyphenyl)-3-(3-nitrophenyl)prop-2-en-1-one; Trypanosoma cruzi [Borchhardt 2010]
- (2E)-1-(3-bromo-2-hydroxy-4,6-dimethoxyphenyl)-3-(4-methoxyphenyl)prop-2-en-1-one; Trypanosoma cruzi [Borchhardt 2010]
- (2E)-1-(3a,7a-dihydro-1,3-benzodioxol-5-yl)-3-(3,4,5-trimethoxyphenyl)prop-2-en-1-one; Trypanosoma cruzi [Borchhardt 2010]
- (2E)-1-(3a,7a-dihydro-1,3-benzodioxol-5-yl)-3-(3-methoxyphenyl)prop-2-en-1-one; Trypanosoma cruzi [Borchhardt 2010]
- (2E)-1-(3a,7a-dihydro-1,3-benzodioxol-5-yl)-3-(4-methoxyphenyl)prop-2-en-1-one; Trypanosoma cruzi [Borchhardt 2010]
- (2E)-1-(3a,7a-dihydro-1,3-benzodioxol-5-yl)-3-(4-methylphenyl)prop-2-en-1-one; Trypanosoma cruzi [Borchhardt 2010]
- (2E)-1-(3a,7a-dihydro-1,3-benzodioxol-5-yl)-3-phenylprop-2-en-1-one; Trypanosoma cruzi [Borchhardt 2010]
- (2E)-1-(4-hydroxy-1,3-benzodioxol-5-yl)-3-(2,4,5-trimethoxyphenyl)prop-2-en-1-one; Trypanosoma cruzi [Borchhardt 2010]
- (2E)-2-[1-([1,1'-biphenyl]-4-yl)-2-(4-bromophenoxy)ethylidene]hydrazine-1-carbothioamide (0.05 mM, 11.8% inhibition, 23°C, pH 5.5; 0.05 mM, 88.9% inhibition, 23°C, pH 5.5); Trypanosoma cruzi [Espindola 2015]
- (2E)-2-[2-(4-bromophenoxy)-1-(4-bromophenyl)ethylidene]hydrazine-1-carbothioamide (0.05 mM, 67.5% inhibition, 23°C, pH 5.5); Trypanosoma cruzi [Espindola 2015]
- (2E)-2-[2-(4-bromophenoxy)-1-(4-chlorophenyl)ethylidene]hydrazine-1-carbothioamide (0.05 mM, 53.1% inhibition, 23°C, pH 5.5); Trypanosoma cruzi [Espindola 2015]
- (2E)-2-[2-(4-bromophenoxy)-1-(4-fluorophenyl)ethylidene]-N-methylhydrazine-1-carbothioamide (0.05 mM, 30.0% inhibition, 23°C, pH 5.5); Trypanosoma cruzi [Espindola 2015]
- (2E)-2-[2-(4-bromophenoxy)-1-(4-fluorophenyl)ethylidene]-N-phenylhydrazine-1-carbothioamide (0.05 mM, 35.0% inhibition, 23°C, pH 5.5); Trypanosoma cruzi [Espindola 2015]
- (2E)-2-[2-(4-bromophenoxy)-1-(4-fluorophenyl)ethylidene]hydrazine-1-carbothioamide (0.05 mM, 38.7% inhibition, 23°C, pH 5.5); Trypanosoma cruzi [Espindola 2015]
- (2E)-2-[2-(4-bromophenoxy)-1-(4-methoxyphenyl)ethylidene]-N-methylhydrazine-1-carbothioamide (0.05 mM, 29.8% inhibition, 23°C, pH 5.5); Trypanosoma cruzi [Espindola 2015]
- (2E)-2-[2-(4-bromophenoxy)-1-(4-methoxyphenyl)ethylidene]-N-phenylhydrazine-1-carbothioamide (0.05 mM, 42.8% inhibition, 23°C, pH 5.5); Trypanosoma cruzi [Espindola 2015]
- (2E)-2-[2-(4-bromophenoxy)-1-(4-methoxyphenyl)ethylidene]hydrazine-1-carbothioamide (0.05 mM, 70.9% inhibition, 23°C, pH 5.5); Trypanosoma cruzi [Espindola 2015]
- (2E)-2-[2-(4-bromophenoxy)-1-(4-methylphenyl)ethylidene]hydrazine-1-carbothioamide (0.05 mM, 67.6% inhibition, 23°C, pH 5.5); Trypanosoma cruzi [Espindola 2015]
- (2E)-2-[2-(4-bromophenoxy)-1-(naphthalen-1-yl)ethylidene]hydrazine-1-carbothioamide (0.05 mM, 73.6% inhibition, 23°C, pH 5.5); Trypanosoma cruzi [Espindola 2015]
- (2E)-2-{4-[(3-oxido-2,1,3-benzoxadiazol-5-yl)methoxy]benzylidene}hydrazinecarboximidamide; Trypanosoma cruzi [Merlino 2012]
- (2E)-3-(1,3-benzodioxol-5-yl)-1-(2-hydroxyphenyl)prop-2-en-1-one; Trypanosoma cruzi [Borchhardt 2010]
- (2E)-3-(1,3-benzodioxol-5-yl)-1-(4-bromophenyl)prop-2-en-1-one; Trypanosoma cruzi [Borchhardt 2010]
- (2E)-3-(1,3-benzodioxol-5-yl)-1-(naphthalen-2-yl)prop-2-en-1-one; Trypanosoma cruzi [Borchhardt 2010]
- (2E)-3-(3-methoxyphenyl)-1-(2,4,5-trimethoxyphenyl)prop-2-en-1-one; Trypanosoma cruzi [Borchhardt 2010]
- (2E)-3-(4-bromophenyl)-1-(3a,7a-dihydro-1,3-benzodioxol-5-yl)prop-2-en-1-one; Trypanosoma cruzi [Borchhardt 2010]
- (2E)-3-(4-fluorophenyl)-1-(naphthalen-2-yl)prop-2-en-1-one; Trypanosoma cruzi [Borchhardt 2010]
- (2E)-3-(4-methoxyphenyl)-1-(naphthalen-2-yl)prop-2-en-1-one; Trypanosoma cruzi [Borchhardt 2010]
- (2E)-3-[4-(benzyloxy)-3-methoxyphenyl]-1-(2,4-dimethoxyphenyl)prop-2-en-1-one; Trypanosoma cruzi [Borchhardt 2010]
- (2E)-N'-(3'-bromo-4'-hydroxy-5'-methoxybenzilidene)-3,4,5-trimethoxybenzohydrazide; Trypanosoma cruzi [Borchhardt 2010]
- (2E)-N'-(4'-buthoxybenzilidene)-3,4,5-trimethoxybenzohydrazide; Trypanosoma cruzi [Borchhardt 2010]
- (2E)-N'-(4'-hydroxy-5'-methoxybenzilidene)-3,4,5-trimethoxybenzohydrazide; Trypanosoma cruzi [Borchhardt 2010]
- (2S)-2-(1-[1-[(Z)-1-chloro-2-(phenylsulfonyl)ethenyl]pentyl]-1H-1,2,3-triazol-4-yl)-3-methyl-N-(quinolin-6-ylmethyl)butan-2-amine (10 microM); Trypanosoma cruzi [Brak 2008]
- (2S)-3-methyl-2-(1-[1-[(E)-2-(phenylsulfonyl)ethenyl]pentyl]-1H-1,2,3-triazol-4-yl)-N-(quinolin-6-ylmethyl)butan-2-amine (10 microM); Trypanosoma cruzi [Brak 2008]
- (2Z)-2-(2-[([1,1'-biphenyl]-3-yl)oxy]-1-(4-bromophenyl)ethylidene)hydrazine-1-carbothioamide (0.05 mM, 65.4% inhibition, 23°C, pH 5.5); Trypanosoma cruzi [Espindola 2015]
- (2Z)-2-(2-[([1,1'-biphenyl]-4-yl)oxy]-1-(4-bromophenyl)ethylidene)hydrazine-1-carbothioamide (0.05 mM, 63.7% inhibition, 23°C, pH 5.5); Trypanosoma cruzi [Espindola 2015]
- (2Z)-2-[1-(4-bromophenyl)-2-(2,3-dichlorophenoxy)ethylidene]hydrazine-1-carbothioamide (0.05 mM, 81.8% inhibition, 23°C, pH 5.5); Trypanosoma cruzi [Espindola 2015]
- (2Z)-2-[1-(4-bromophenyl)-2-(2-chlorophenoxy)ethylidene]hydrazine-1-carbothioamide (0.05 mM, 58.9% inhibition, 23°C, pH 5.5); Trypanosoma cruzi [Espindola 2015]
- (2Z)-2-[1-(4-bromophenyl)-2-(3,4-dichlorophenoxy)ethylidene]hydrazine-1-carbothioamide (0.05 mM, 99.1% inhibition, 23°C, pH 5.5); Trypanosoma cruzi [Espindola 2015]
- (2Z)-2-[1-(4-bromophenyl)-2-(3-chloro-4-fluorophenoxy)ethylidene]hydrazine-1-carbothioamide (0.05 mM, 93.7% inhibition, 23°C, pH 5.5); Trypanosoma cruzi [Espindola 2015]
- (2Z)-2-[1-(4-bromophenyl)-2-(3-chlorophenoxy)ethylidene]hydrazine-1-carbothioamide (0.05 mM,51.8 % inhibition, 23°C, pH 5.5); Trypanosoma cruzi [Espindola 2015]
- (2Z)-2-[1-(4-bromophenyl)-2-(3-methoxyphenoxy)ethylidene]hydrazine-1-carbothioamide (0.05 mM, 62.8% inhibition, 23°C, pH 5.5); Trypanosoma cruzi [Espindola 2015]
- (2Z)-2-[1-(4-bromophenyl)-2-(4-chlorophenoxy)ethylidene]hydrazine-1-carbothioamide (0.05 mM, 76.3% inhibition, 23°C, pH 5.5); Trypanosoma cruzi [Espindola 2015]
- (2Z)-2-[1-(4-bromophenyl)-2-(4-ethylphenoxy)ethylidene]hydrazine-1-carbothioamide (0.05 mM, 75.1% inhibition, 23°C, pH 5.5); Trypanosoma cruzi [Espindola 2015]
- (2Z)-2-[1-(4-bromophenyl)-2-(4-fluorophenoxy)ethylidene]hydrazine-1-carbothioamide (0.05 mM, 84.0% inhibition, 23°C, pH 5.5); Trypanosoma cruzi [Espindola 2015]
- (2Z)-2-[1-(4-bromophenyl)-2-(4-iodophenoxy)ethylidene]hydrazine-1-carbothioamide (0.05 mM, 63.3% inhibition, 23°C, pH 5.5); Trypanosoma cruzi [Espindola 2015]
- (2Z)-2-[1-(4-bromophenyl)-2-(4-methoxyphenoxy)ethylidene]hydrazine-1-carbothioamide (0.05 mM, 75.8% inhibition, 23°C, pH 5.5); Trypanosoma cruzi [Espindola 2015]
- (2Z)-2-[1-(4-bromophenyl)-2-(4-tert-butylphenoxy)ethylidene]hydrazine-1-carbothioamide (0.05 mM, 85.3% inhibition, 23°C, pH 5.5); Trypanosoma cruzi [Espindola 2015]
- (2Z)-2-[1-(4-bromophenyl)-2-[(naphthalen-1-yl)oxy]ethylidene]hydrazine-1-carbothioamide; Trypanosoma cruzi [Espindola 2015]
- (2Z)-2-[1-(4-bromophenyl)-2-[(naphthalen-2-yl)oxy]ethylidene]hydrazine-1-carbothioamide (0.05 mM, 72.1% inhibition, 23°C, pH 5.5); Trypanosoma cruzi [Espindola 2015]
- (2Z)-2-[1-(4-bromophenyl)-2-[4-(propan-2-yl)phenoxy]ethylidene]hydrazine-1-carbothioamide (0.05 mM, 49.7% inhibition, 23°C, pH 5.5); Trypanosoma cruzi [Espindola 2015]
- (2Z)-2-[1-(4-bromophenyl)-2-phenoxyethylidene]hydrazine-1-carbothioamide (0.05 mM, 61.8% inhibition, 23°C, pH 5.5); Trypanosoma cruzi [Espindola 2015]
- (2Z)-2-[2-(3-bromophenoxy)-1-(4-bromophenyl)ethylidene]hydrazine-1-carbothioamide (0.05 mM, 81.3% inhibition, 23°C, pH 5.5); Trypanosoma cruzi [Espindola 2015]
- (3-oxido-2,1,3-benzoxadiazol-5-yl)methyl (2E)-2-(4-hydroxybenzylidene)hydrazinecarbimidothioate; Trypanosoma cruzi [Merlino 2012]
- (3S,5R,10R)-N-benzyl-3-(2-methylpropyl)-2-oxo-10-[(E)-2-(phenylsulfonyl)ethenyl]-1,4-diazecane-5-carboxamide; Trypanosoma brucei rhodesiense, Trypanosoma cruzi [Chen 2008]
- (3S,5R,11R)-N-benzyl-3-(2-methylpropyl)-2-oxo-11-[(E)-2-(phenylsulfonyl)ethenyl]-1,4-diazacycloundecane-5-carboxamide; Trypanosoma brucei rhodesiense, Trypanosoma cruzi [Chen 2008]
- (3Z)-1H-indole-2,3-dione 3-thiosemicarbazone (IC50: 0.008 mM); Trypanosoma cruzi [Chiyanzu 2003]
- (3Z)-5,7-dimethyl-1H-indole-2,3-dione 3-thiosemicarbazone (IC50: 0.016 mM); Trypanosoma cruzi [Chiyanzu 2003]
- (3Z)-5-bromo-1H-indole-2,3-dione 3-thiosemicarbazone (IC50: 0.02 mM); Trypanosoma cruzi [Chiyanzu 2003]
- (3Z)-5-chloro-1H-indole-2,3-dione 3-thiosemicarbazone (IC50: 0.021 mM); Trypanosoma cruzi [Chiyanzu 2003]
- (3Z)-5-chloro-7-methyl-1H-indole-2,3-dione 3-thiosemicarbazone (IC50: 0.0105 mM); Trypanosoma cruzi [Chiyanzu 2003]
- (3Z)-5-iodo-1H-indole-2,3-dione 3-thiosemicarbazone (IC50: 0.009 mM); Trypanosoma cruzi [Chiyanzu 2003]
- (3Z)-5-methyl-1H-indole-2,3-dione 3-thiosemicarbazone (IC50: 0.02-0.05 mM); Trypanosoma cruzi [Chiyanzu 2003]
- (3Z)-5-nitro-1H-indole-2,3-dione 3-thiosemicarbazone (IC50: 0.03 mM); Trypanosoma cruzi [Chiyanzu 2003]
- (5R)-5-(3,4-difluorophenyl)-3-[2-[(5S)-5-(furan-2-yl)-3-(4-methylphenyl)-4,5-dihydro-1H-pyrazol-1-yl]-2-oxoethyl]-5-methylimidazolidine-2,4-dione (in the epimastigote form, the inhibitor does not show trypanocidal effects, against bloodstream trypomastigotes the LC50 value is greater than 0.250 mM); Trypanosoma cruzi [Herrera-Mayorga 2019]
- (E)-(3,4-dichlorophenyl)(2-phenylcyclopropyl)methanone thiosemicarbazone (IC50: 30 nM); Trypanosoma cruzi [Fujii 2005]
- (E)-(3,4-dichlorophenyl)(4-methylphenyl)methanone thiosemicarbazone (IC50: 40 nM); Trypanosoma cruzi [Fujii 2005]
- (E)-cyclohexyl(3,4-dichlorophenyl)methanone thiosemicarbazone (IC50: 3000 nM); Trypanosoma cruzi [Fujii 2005]
- (E/Z)-N'-(2-chlorobenzylidene)-3-phenylquinoxaline-2-hydrazide (25 microM, inhibition of parasite growth); Trypanosoma cruzi [Romeiro 2009]
- (E/Z)-N'-(2-hhenylidene)-3-phenylquinoxaline-2-hydrazide (25 microM, inhibition of parasite growth); Trypanosoma cruzi [Romeiro 2009]
- (E/Z)-N'-(2-hydroxybenzylidene)-3-methylquinoxaline-2-hydrazide (25 microM); Trypanosoma cruzi [Romeiro 2009]
- (E/Z)-N'-(2-hydroxybenzylidene)-3-phenylquinoxaline-2-hydrazide (25 microM); Trypanosoma cruzi [Romeiro 2009]
- (E/Z)-N'-(3-chlorobenzylidene)-3-phenylquinoxaline-2-hydrazide (25 microM, inhibition of parasite growth); Trypanosoma cruzi [Romeiro 2009]
- (E/Z)-N'-(4-bromobenzylidene)-3-phenylquinoxaline-2-hydrazide (25 microM, inhibition of parasite growth); Trypanosoma cruzi [Romeiro 2009]
- (E/Z)-N'-(4-chlorobenzylidene)-3-phenylquinoxaline-2-hydrazide (25 microM, inhibition of parasite growth); Trypanosoma cruzi [Romeiro 2009]
- (E/Z)-N'-(4-dimethylaminobenzylidene)-3-phenylquinoxaline-2-hydrazide (25 microM, inhibition of parasite growth); Trypanosoma cruzi [Romeiro 2009]
- (E/Z)-N'-(4-fluorobenzylidene)-3-phenylquinoxaline-2-hydrazide (25 microM, inhibition of parasite growth); Trypanosoma cruzi [Romeiro 2009]
- (E/Z)-N'-(4-hydroxybenzylidene)-3-phenylquinoxaline-2-hydrazide (25 microM, inhibition of parasite growth); Trypanosoma cruzi [Romeiro 2009]
- (E/Z)-N'-(4-isopropylbenzylidene)-3-phenylquinoxaline-2-hydrazide (25 microM, inhibition of parasite growth); Trypanosoma cruzi [Romeiro 2009]
- (E/Z)-N'-(4-nitrobenzylidene)-3-phenylquinoxaline-2-hydrazide (25 microM, inhibition of parasite growth); Trypanosoma cruzi [Romeiro 2009]
- (E/Z)-N'-(furfurylidene)-3-phenylquinoxaline-2-hydrazide (25 microM, inhibition of parasite growth); Trypanosoma cruzi [Romeiro 2009]
- (E/Z)-N'-(pyridin-2-ylmethylene)-3-phenylquinoxaline-2-hydrazide (25 microM, inhibition of parasite growth); Trypanosoma cruzi [Romeiro 2009]
- (E/Z)-N'-(pyridin-4-ylmethylene)-3-phenylquinoxaline-2-hydrazide (25 microM, inhibition of parasite growth); Trypanosoma cruzi [Romeiro 2009]
- (E/Z)-N'-benzylidene-3-phenylquinoxaline-2-hydrazide (25 microM, inhibition of parasite growth); Trypanosoma cruzi [Romeiro 2009]
- (m-bromophenyl)ethylketone thiosemicarbazone; Trypanosoma cruzi [Merlino 2012]
- (methanethiolato)[2,2'-(thio-kappaS)bis[ethanethiolato-kappaS]] oxorhenium (V); Trypanosoma cruzi [Fricker 2008]
- (p-methoxyphenylthiolato-S)[2,6-bis[(mercapto-kappaS)methyl]pyridine-kappaN] oxorhenium(V); Trypanosoma cruzi [Fricker 2008]
- 1-(2,5-dimethylbenzyl)-5-methyl-1H-indole-2,3-dione (IC50: 0.08 mM); Trypanosoma cruzi [Chiyanzu 2003]
- 1-(3-methoxybenzyl)-5-methyl-1H-indole-2,3-dione (IC50: 0.002 mM); Trypanosoma cruzi [Chiyanzu 2003]
- 1-(biphenyl-2-ylmethyl)-5-methyl-1H-indole-2,3-dione (IC50: 0.0028 mM); Trypanosoma cruzi [Chiyanzu 2003]
- 1-[(5R)-3,5-di(furan-2-yl)-4,5-dihydro-1H-pyrazol-1-yl]-2-([5-[(5S)-5-methyl-4,5,6,7-tetrahydro-1-benzothiophen-2-yl]-1,3,4-oxadiazol-2-yl]sulfanyl)ethanone (in the epimastigote form, the inhibitor does not show trypanocidal effects, against bloodstream trypomastigotes the LC50 value is greater than 0.250 mM); Trypanosoma cruzi [Herrera-Mayorga 2019]
- 1-benzyl-5-chloro-1H-indole-2,3-dione (IC50: 0.09 mM); Trypanosoma cruzi [Chiyanzu 2003]
- 1-benzyl-5-iodo-1H-indole-2,3-dione (IC50: 0.09 mM); Trypanosoma cruzi [Chiyanzu 2003]
- 2,2-dimethyl-5-[4-(N-phenyl-N'-phenylethyl)amidinopiperazin-1-ylmethyl]-2H-benzimidazole 1,3-di-N-oxide; Trypanosoma cruzi [Merlino 2012]
- 2-(N-1-phenyl-ethylidenehydrazino)-4-trifluoromethylpyrimidine (100 microM); Trypanosoma cruzi [Zanatta 2008]
- 2-(N-1-phenyl-ethylidenehydrazino)-5-methyl-4-trifluoro-methyl-pyrimidine (100 microM); Trypanosoma cruzi [Zanatta 2008]
- 2-(N-1-phenyl-ethylidenehydrazino)-6-methyl-4-trifluoro-methyl-pyrimidine (100 microM); Trypanosoma cruzi [Zanatta 2008]
- 2-(N-2-hydroxy-benzylidenehydrazino)-4-trifluoromethyl-pyrimidine (100 microM); Trypanosoma cruzi [Zanatta 2008]
- 2-(N-2-hydroxy-benzylidenehydrazino)-5-methyl-4-trifluoromethyl-pyrimidine (100 microM); Trypanosoma cruzi [Zanatta 2008]
- 2-(N-2-hydroxy-benzylidenehydrazino)-6-methyl-4-trifluoromethyl-pyrimidine (100 microM); Trypanosoma cruzi [Zanatta 2008]
- 2-(N-2-methoxy-benzylidenehydrazino)-4-trifluoromethyl-pyrimidine (100 microM); Trypanosoma cruzi [Zanatta 2008]
- 2-(N-2-methoxy-benzylidenehydrazino)-5-methyl-4-trifluoromethyl-pyrimidine (100 microM); Trypanosoma cruzi [Zanatta 2008]
- 2-(N-2-methoxy-benzylidenehydrazino)-6-methyl-4-trifluoromethyl-pyrimidine (100 microM, 20% inhibitory effect); Trypanosoma cruzi [Zanatta 2008]
- 2-(N-2-methyl-benzylidenehydrazino)-4-trifluoromethyl-pyrimidine (100 microM, 45% inhibitory effect); Trypanosoma cruzi [Zanatta 2008]
- 2-(N-2-methyl-benzylidenehydrazino)-5-methyl-4-trifluoromethyl-pyrimidine (100 microM); Trypanosoma cruzi [Zanatta 2008]
- 2-(N-2-methyl-benzylidenehydrazino)-6-methyl-4-trifluoromethyl-pyrimidine (100 microM, 45% inhibitory effect); Trypanosoma cruzi [Zanatta 2008]
- 2-(N-4-chloro-benzylidenehydrazino)-4-trifluoromethyl-pyrimidine (100 microM, 80% inhibitory effect); Trypanosoma cruzi [Zanatta 2008]
- 2-(N-4-chloro-benzylidenehydrazino)-5-methyl-4-trifluoro-methyl-pyrimidine (100 microM); Trypanosoma cruzi [Zanatta 2008]
- 2-(N-4-chloro-benzylidenehydrazino)-6-methyl-4-trifluoro-methyl-pyrimidine (100 microM, 60% inhibitory effect); Trypanosoma cruzi [Zanatta 2008]
- 2-(N-4-methoxy-benzylidenehydrazino)-4-trifluoromethyl-pyrimidine (100 microM, 40% inhibitory effect); Trypanosoma cruzi [Zanatta 2008]
- 2-(N-4-methoxy-benzylidenehydrazino)-5-methyl-4-trifluoromethyl-pyrimidine (100 microM); Trypanosoma cruzi [Zanatta 2008]
- 2-(N-4-methoxy-benzylidenehydrazino)-6-methyl-4-trifluoro-methyl-pyrimidine (100 microM); Trypanosoma cruzi [Zanatta 2008]
- 2-(N-4-methyl-benzylidenehydrazino)-4-trifluoromethyl-pyrimidine (100 microM, 40% inhibitory effect); Trypanosoma cruzi [Zanatta 2008]
- 2-(N-4-methyl-benzylidenehydrazino)-5-methyl-4-trifluoromethyl-pyrimidine (100 microM); Trypanosoma cruzi [Zanatta 2008]
- 2-(N-4-methyl-benzylidenehydrazino)-6-methyl-4-trifluoromethyl-pyrimidine (100 microM); Trypanosoma cruzi [Zanatta 2008]
- 2-(N-4-nitro-benzylidenehydrazino)-4-trifluoromethylpyrimidine (100 microM, 50% inhibitory effect); Trypanosoma cruzi [Zanatta 2008]
- 2-(N-4-nitro-benzylidenehydrazino)-5-methyl-4-trifluoromethyl-pyrimidine (100 microM); Trypanosoma cruzi [Zanatta 2008]
- 2-(N-4-nitro-benzylidenehydrazino)-6-methyl-4-trifluoro-methyl-pyrimidine (100 microM); Trypanosoma cruzi [Zanatta 2008]
- 2-(N-benzylidenehydrazino)-4-trifluoromethylpyrimidine (100 microM, 30% inhibitory effect); Trypanosoma cruzi [Zanatta 2008]
- 2-(N-benzylidenehydrazino)-5-methyl-4-trifluoromethyl-pyrimidine (100 microM); Trypanosoma cruzi [Zanatta 2008]
- 2-(N-benzylidenehydrazino)-6-methyl-4-trifluoromethyl-pyrimidine (100 microM); Trypanosoma cruzi [Zanatta 2008]
- 2-[(2Z)-2-[(2Z)-(3-bromobenzylidene)hydrazinylidene]-3-methyl-4-oxo-1,3-thiazolidin-5-yl]-N-methylacetamide (17% inhibition at 0.1 mM inhibitor and 140 nM enzyme); Trypanosoma cruzi [Pizzo 2011]
- 2-[(2Z)-2-[(2Z)-(4-chlorobenzylidene)hydrazinylidene]-3-methyl-4-oxo-1,3-thiazolidin-5-yl]-N-methylacetamide (7% inhibition at 0.1 mM inhibitor and 140 nM enzyme); Trypanosoma cruzi [Pizzo 2011]
- 2-[(2Z)-2-[(2Z)-(4-fluorobenzylidene)hydrazinylidene]-3-methyl-4-oxo-1,3-thiazolidin-5-yl]-N-methylacetamide (3% inhibition at 0.1 mM inhibitor and 140 nM enzyme); Trypanosoma cruzi [Pizzo 2011]
- 2-[(2Z)-2-[(2Z)-(4-methoxybenzylidene)hydrazinylidene]-4-oxo-1,3-thiazolidin-5-yl]-N-methylacetamide (22% inhibition at 0.1 mM inhibitor and 140 nM enzyme); Trypanosoma cruzi [Pizzo 2011]
- 2-[(2Z)-2-[(2Z)-[1-(3-bromophenyl)ethylidene]hydrazinylidene]-3-methyl-4-oxo-1,3-thiazolidin-5-yl]-N-methylacetamide (22% inhibition at 0.1 mM inhibitor and 140 nM enzyme); Trypanosoma cruzi [Pizzo 2011]
- 2-[(2Z)-2-[(2Z)-benzylidenehydrazinylidene]-4-oxo-1,3-thiazolidin-5-yl]-N-methylacetamide (3% inhibition at 0.1 mM inhibitor and 140 nM enzyme); Trypanosoma cruzi [Pizzo 2011]
- 2-[(benzofuroxan-5-yl)methylene]-1-(2-hydroxybenzylidene)hydrazine; Trypanosoma cruzi [Porcal 2008]
- 2-[(benzofuroxan-5-yl)methylene]-1-(4-hydroxybenzylidene)hydrazine; Trypanosoma cruzi [Porcal 2008]
- 2-[(benzofuroxan-5-yl)methylene]-1-(5-bromo-2-hydroxybenzylidene)hydrazine; Trypanosoma cruzi [Porcal 2008]
- 3,4,5-trimethoxy-N'-[(E)-(4-nitrophenyl)methylidene]benzohydrazide; Trypanosoma cruzi [Borchhardt 2010]
- 3,4,5-trimethoxy-N'-[(E)-naphthalen-1-ylmethylidene]benzohydrazide; Trypanosoma cruzi [Borchhardt 2010]
- 3-(4-[(1S)-1,2-dimethyl-1-[(quinolin-6-ylmethyl)amino]propyl]-1H-1,2,3-triazol-1-yl)-1-(2,3,5,6-tetrafluorophenoxy)heptan-2-one (10 microM); Trypanosoma cruzi [Brak 2008]
- 3-(4-[(1S)-1,2-dimethyl-1-[(quinolin-6-ylmethyl)amino]propyl]-1H-1,2,3-triazol-1-yl)-2-oxoheptyl 2,6-bis(trifluoromethyl)benzoate (10 microM); Trypanosoma cruzi [Brak 2008]
- 3-(4-[(1S)-1,2-dimethyl-1-[(quinolin-6-ylmethyl)amino]propyl]-1H-1,2,3-triazol-1-yl)-2-oxoheptyl 2,6-dimethylbenzoate (10 microM); Trypanosoma cruzi [Brak 2008]
- 3-(4-[(1S)-1-[(1,3-benzothiazol-6-ylmethyl)amino]-1,2-dimethylpropyl]-1H-1,2,3-triazol-1-yl)-1-(2,3,5,6-tetrafluorophenoxy)heptan-2-one (10 microM); Trypanosoma cruzi [Brak 2008]
- 3-(4-[(1S)-1-[(1,3-benzothiazol-6-ylmethyl)amino]-1,2-dimethylpropyl]-1H-1,2,3-triazol-1-yl)-2-oxoheptyl 2,6-bis(trifluoromethyl)benzoate (10 microM); Trypanosoma cruzi [Brak 2008]
- 4-(benzofuroxan-5-ylmethyloxy)benzaldehyde amidinohydrazone; Trypanosoma cruzi [Porcal 2008]
- 4-(benzofuroxan-5-ylmethyloxy)benzaldehyde semicarbazone (0.1 mM, 36% of inhibition); Trypanosoma cruzi [Porcal 2008]
- 4-(benzofuroxan-5-ylmethyloxy)benzaldehyde thiosemicarbazone; Trypanosoma cruzi [Porcal 2008]
- 4-amino-6-methyl-3-([2-[(5R)-3-(naphthalen-2-yl)-5-phenyl-4,5-dihydro-1H-pyrazol-1-yl]-2-oxoethyl]sulfanyl)-1,2,4-triazin-5(4H)-one (shows trypanocidal activity, promising structure in the search for new agents to treat Chagas disease); Trypanosoma cruzi [Herrera-Mayorga 2019]
- 5-[4-(N,N'-diphenyl)amidinopiperazin-1-ylmethyl]benzo[1,2-c]1,2,5-oxadiazole N-oxide; Trypanosoma cruzi [Merlino 2012]
- 5-[4-(N-benzyl-N'-phenyl)amidinopiperazin-1-ylmethyl]-2,2-dimethyl-2H-benzimidazole 1,3-di-N-oxide; Trypanosoma cruzi [Merlino 2012]
- 5-[4-(N-benzyl-N'-phenyl)amidinopiperazin-1-ylmethyl]benzo[1,2-c]1,2,5-oxadiazole N-oxide; Trypanosoma cruzi [Merlino 2012]
- 5-[4-(N-furyl-N'-phenyl)amidinopiperazin-1-ylmethyl]-2,2-dimethyl-2H-benzimidazole 1,3-di-N-oxide; Trypanosoma cruzi [Merlino 2012]

References:
[Alvarez 2002] Alvarez, V.; Parussini, F.; Aslund, L.; Cazzulo, J.J. Expression in insect cells of active mature cruzipain from Trypanosoma cruzi, containing its C-terminal domain (2002), Protein Expr. Purif., 26, 467-475.
[Cazzulo 1996] Cazzulo, J.J.; Bravo, M.; Raimond, A.; Engstroem, U.; Lindeberg, G.; Hellman, U. Hydrolysis of synthetic peptides by cruzipain, the major cysteine proteinase from Trypanosoma cruzi, provides evidence for self-processing and the possibility of more specific substrates for the enzyme (1996), Cell. Mol. Biol., 42, 691-696.
[Cazzulo 1990] Cazzulo, J.J.; Cazzulo Franke, M.C.; Martinez, J.; Franke de Cazzulo, B.M. Some kinetic properties of a cysteine proteinase (cruzipain) from Trypanosoma cruzi (1990), Biochim. Biophys. Acta, 1037, 186-191.
[Cazzulo 1997] Cazzulo, J.J.; Stoka, V.; Turk, V. Cruzipain, the major cysteine proteinase from the protozoan parasite Trypanosoma cruzi (1997), Biol. Chem., 378, 1-10.
[Del Nery 1997] Del Nery, E.; Juliano, M.A.; Meldal, M.; Svendsen, I.; Scharfstein, J.; Walmsley, A.; Juliano, L. Characterization of the substrate specificity of the major cysteine protease (cruzipain) from Trypanosoma cruzi using a portion-mixing combinatorial library and fluorogenic peptides (1997), Biochem. J., 323, 427-433.
[Judice 2001] Judice, W.A.; Cezari, M.H.; Lima, A.P.; Scharfstein, J.; Chagas, J.R.; Tersariol, I.L.; Juliano, M.A.; Juliano, L. Comparison of the specificity, stability and individual rate constants with respective activation parameters for the peptidase activity of cruzipain and its recombinant form, cruzain, from Trypanosoma cruzi (2001), Eur. J. Biochem., 268, 6578-6586.
[Lalmanach 2002] Lalmanach, G.; Boulange, A.; Serveau, C.; Lecaille, F.; Scharfstein, J.; Gauthier, F.; Authie, E. Congopain from Trypanosoma congolense: drug target and vaccine candidate (2002), Biol. Chem., 383, 739-749.
[Chiyanzu 2003] Chiyanzu, I.; Hansell, E.; Gut, J.; Rosenthal, P.J.; McKerrow, J.H.; Chibale, K. Synthesis and evaluation of isatins and thiosemicarbazone derivatives against cruzain, falcipain-2 and rhodesain (2003), Bioorg. Med. Chem. Lett., 13, 3527-3530.
[Fujii 2005] Fujii, N.; Mallari, J.P.; Hansell, E.J.; Mackey, Z.; Doyle, P.; Zhou, Y.M.; Gut, J.; Rosenthal, P.J.; McKerrow, J.H.; Guy, R.K. Discovery of potent thiosemicarbazone inhibitors of rhodesain and cruzain (2005), Bioorg. Med. Chem. Lett., 15, 121-123.
[Duschak 2003] Duschak, V.G.; Barboza, M.; Couto, A.S. Trypanosoma cruzi: partial characterization of minor cruzipain isoforms non-adsorbed to concanavalin A-Sepharose (2003), Exp. Parasitol., 104, 122-130.
[Reis 2007] Reis, F.C.; Costa, T.F.; Sulea, T.; Mezzetti, A.; Scharfstein, J.; Broemme, D.; Menard, R.; Lima, A.P. The propeptide of cruzipain--a potent selective inhibitor of the trypanosomal enzymes cruzipain and brucipain, and of the human enzyme cathepsin F (2007), FEBS J., 274, 1224-1234.
[dos Reis 2006] dos Reis, F.C.; Judice, W.A.; Juliano, M.A.; Juliano, L.; Scharfstein, J.; Lima, A.P. The substrate specificity of cruzipain 2, a cysteine protease isoform from Trypanosoma cruzi (2006), FEMS Microbiol. Lett., 259, 215-220.
[Scharfstein 2008] Scharfstein, J.; Monteiro, A.C.; Schmitz, V.; Svensjoe, E. Angiotensin-converting enzyme limits inflammation elicited by Trypanosoma cruzi cysteine proteases: a peripheral mechanism regulating adaptive immunity via the innate kinin pathway (2008), Biol. Chem., 389, 1015-1024.
[Chen 2008] Chen, Y.T.; Lira, R.; Hansell, E.; McKerrow, J.H.; Roush, W.R. Synthesis of macrocyclic trypanosomal cysteine protease inhibitors (2008), Bioorg. Med. Chem. Lett., 18, 5860-5863.
[Zanatta 2008] Zanatta, N.; Amaral, S.S.; Dos Santos, J.M.; de Mello, D.L.; Fernandes, L.d.a..S.; Bonacorso, H.G.; Martins, M.A.; Andricopulo, A.D.; Borchhardt, D.M. Convergent synthesis and cruzain inhibitory activity of novel 2-(N-benzylidenehydrazino)-4-trifluoromethyl-pyrimidines (2008), Bioorg. Med. Chem., 16, 10236-10243.
[Porcal 2008] Porcal, W.; Hernandez, P.; Boiani, L.; Boiani, M.; Ferreira, A.; Chidichimo, A.; Cazzulo, J.J.; Olea-Azar, C.; Gonzalez, M.; Cerecetto, H. New trypanocidal hybrid compounds from the association of hydrazone moieties and benzofuroxan heterocycle (2008), Bioorg. Med. Chem., 16, 6995-7004.
[Romeiro 2009] Romeiro, N.C.; Aguirre, G.; Hernandez, P.; Gonzalez, M.; Cerecetto, H.; Aldana, I.; Perez-Silanes, S.; Monge, A.; Barreiro, E.J.; Lima, L.M. Synthesis, trypanocidal activity and docking studies of novel quinoxaline-N-acylhydrazones, designed as cruzain inhibitors candidates (2009), Bioorg. Med. Chem., 17, 641-652.
[dos Reis 2008] dos Reis, F.C.; Smith, B.O.; Santos, C.C.; Costa, T.F.; Scharfstein, J.; Coombs, G.H.; Mottram, J.C.; Lima, A.P. The role of conserved residues of chagasin in the inhibition of cysteine peptidases (2008), FEBS Lett., 582, 485-490.
[Brak 2008] Brak, K.; Doyle, P.S.; McKerrow, J.H.; Ellman, J.A. Identification of a new class of nonpeptidic inhibitors of cruzain (2008), J. Am. Chem. Soc., 130, 6404-6410.
[Fricker 2008] Fricker, S.P.; Mosi, R.M.; Cameron, B.R.; Baird, I.; Zhu, Y.; Anastassov, V.; Cox, J.; Doyle, P.S.; Hansell, E.; Lau, G.; Langille, J.; Olsen, M.; Qin, L.; Skerlj, R.; Wong, R.S.; Santucci, Z.; McKerrow, J.H. Metal compounds for the treatment of parasitic diseases (2008), J. Inorg. Biochem., 102, 1839-1845.
[Huson 2009] Huson, L.E.; Authie, E.; Boulange, A.F.; Goldring, J.P.; Coetzer, T.H. Modulation of the immunogenicity of the Trypanosoma congolense cysteine protease, congopain, through complexation with alpha2-macroglobulin (2009), Vet. Res., 40, 52.
[Pizzo 2011] Pizzo, C.; Saiz, C.; Talevi, A.; Gavernet, L.; Palestro, P.; Bellera, C.; Blanch, L.B.; Benitez, D.; Cazzulo, J.J.; Chidichimo, A.; Wipf, P.; Mahler, S.G. Synthesis of 2-hydrazolyl-4-thiazolidinones based on multicomponent reactions and biological evaluation against Trypanosoma cruzi (2011), Chem. Biol. Drug Des., 77, 166-172.
[Borchhardt 2010] Borchhardt, D.; Mascarello, A.; Chiaradia, L.; Nunes, R.; Oliva, G.; Yunes, R.; Andricopulo, A. Biochemical evaluation of a series of synthetic chalcone and hydrazide derivatives as novel inhibitors of cruzain from Trypanosoma cruzi (2010), J. Braz. Chem. Soc., 21, 142-150.
[Trossini 2010a] Trossini, G.; Malvezzi, A.; Amaral, A.; Rangel-Yagui, C.; Izidoro, M.; Cezari, M.; Juliano, L.; Chin, C.; Menezes, C.; Ferreira, E. Cruzain inhibition by hydroxymethylnitrofurazone and nitrofurazone: Investigation of a new target in Trypanosoma cruzi (2010), J. Enzyme Inhib. Med. Chem., 25, 62-67.
[Merlino 2012] Merlino, A.; Benitez, D.; Campillo, N.; Páez, J.; Tinoco, L.; González, M.; Cerecetto, H. Amidines bearing benzofuroxan or benzimidazole 1,3-dioxide core scaffolds as Trypanosoma cruzi-inhibitors: Structural basis for their interactions with cruzipain (2012), MedChemComm, 3, 90-101.
[Uehara 2012] Uehara, L.A.; Moreira, O.C.; Oliveira, A.C.; Azambuja, P.; Lima, A.P.; Britto, C.; dos Santos, A.L.; Branquinha, M.H.; dAvila-Levy, C.M. Cruzipain promotes Trypanosoma cruzi adhesion to Rhodnius prolixus midgut (2012), PLoS Negl. Trop. Dis., 6, e1958.
[Fabian 2019] Fabian, L.; Martini, M.F.; Sarduy, E.S.; Estrin, D.A.; Moglioni, A.G. Evaluation of quinoxaline compounds as ligands of a site adjacent to S2 (AS2) of cruzain (2019), Bioorg. Med. Chem. Lett., 29, 2197-2202 .
[Espindola 2015] Espindola, J.W.; Cardoso, M.V.; Filho, G.B.; Oliveira E Silva, D.A.; Moreira, D.R.; Bastos, T.M.; Simone, C.A.; Soares, M.B.; Villela, F.S.; Ferreira, R.S.; Castro, M.C.; Pereira, V.R.; Murta, S.M.; Sales Junior, P.A.; Romanha, A.J.; Leite, A.C. Synthesis and structure-activity relationship study of a new series of antiparasitic aryloxyl thiosemicarbazones inhibiting Trypanosoma cruzi cruzain (2015), Eur. J. Med. Chem., 101, 818-835 .
[Herrera-Mayorga 2019] Herrera-Mayorga, V.; Lara-Ramirez, E.E.; Chacon-Vargas, K.F.; Aguirre-Alvarado, C.; Rodriguez-Paez, L.; Alcantara-Farfan, V.; Cordero-Martinez, J.; Nogueda-Torres, B.; Reyes-Espinosa, F.; Bocanegra-Garcia, V.; Rivera, G. Structure-based virtual screening and in vitro evaluation of new Trypanosoma cruzi cruzain inhibitors (2019), Int. J. Mol. Sci., 20, E1742 .